Myo-inositol degradation into D-glucuronate: steps and enzymes across species

Class: Polyol metabolism. Curated in 10 organisms.

Sub-pathway: D-glucuronate from myo-inositol
Step 1 of 1:
- Inositol oxygenase (EC 1.13.99.1), 8 proteins: myo-inositol + O2 = D-glucuronate + H2O + H(+)
- Inositol oxygenase 1 (EC 1.13.99.1), 1 protein: myo-inositol + O2 = D-glucuronate + H2O + H(+)
- Inositol oxygenase 2 (EC 1.13.99.1), 1 protein: myo-inositol + O2 = D-glucuronate + H2O + H(+)
- Inositol oxygenase 4 (EC 1.13.99.1), 1 protein: myo-inositol + O2 = D-glucuronate + H2O + H(+)
- Inositol oxygenase 5 (EC 1.13.99.1), 1 protein: myo-inositol + O2 = D-glucuronate + H2O + H(+)
- Probable inositol oxygenase (EC 1.13.99.1), 1 protein: myo-inositol + O2 = D-glucuronate + H2O + H(+)
